WD repeat-containing protein 37
KEGG ortholog K24744
Symbol: WDR37

[Diseases]
- Neurooculocardiogenitourinary syndrome (H02772)

[Functional classification]
- KEGG Orthology (KO) > Brite Hierarchies > Protein families: signaling and cellular processes > Domain-containing proteins not elsewhere classified
- Domain-containing proteins not elsewhere classified > Other domain-containing proteins > WD40 repeat (WDR) domain-containing proteins

[Genes in model organisms]
- Homo sapiens (human): WDR37
- Mus musculus (house mouse): Wdr37
- Drosophila melanogaster (fruit fly): Wdr37
- Caenorhabditis elegans (nematode): wdr-37
- Rattus norvegicus (rat): Wdr37
- Danio rerio (zebrafish): wdr37

[References]
- Reis LM et al. De Novo Missense Variants in WDR37 Cause a Severe Multisystemic Syndrome. Am J Hum Genet 105:425-433 (2019) PMID:31327510
